Immunoregulation effect of tumor microenvironment in pancreatic ductal adenocarcinoma
The immunoregulation effect of tumor microenvironment in pancreatic ductal adenocarcinoma. Jingchang Zhang, et al. Front Oncol. 2022;12:951019. PMC9365986, F2

During the progression of PDAC, the innate immune system of the body is activated and antagonizes the immunosuppressive mechanism of tumor cells. Intercellular information transmission involves multiple complex signaling pathways through paracrine and autocrine. Classic signaling pathways include Notch, TGF-β, Wnt, Hippo, Fas/FasL, and Hh. The core of the pathway is to promote or inhibit the function of B cells and effector T cells by changing the cellular components of TME.

Text mining of the figure suggests these Homo sapiens genes: TAM, CD24, CD44, JAG1, CTNNB1, PSC
